(2-(2',3'-dihydrobenzo(1,4)dioxin-6'-yl)-2-hydroxy-1-pyrrolidin-1-ylmethylethyl)nonanoic acid amide
Canis lupus familiaris, Comparative Toxicogenomics Database, MeSH C520404

Effects on cell and tissue processes:
- (2-(2',3'-dihydrobenzo(1,4)dioxin-6'-yl)-2-hydroxy-1-pyrrolidin-1-ylmethylethyl)nonanoic acid amide results in increased suppression of viral release by host, in Madin Darby Canine Kidney Cells (PMID 33639165)
- (2-(2',3'-dihydrobenzo(1,4)dioxin-6'-yl)-2-hydroxy-1-pyrrolidin-1-ylmethylethyl)nonanoic acid amide results in decreased viral release from host cell by cytolysis, in Madin Darby Canine Kidney Cells (PMID 33639165)
